CD300LD (Homo sapiens): relations recorded in Comparative Toxicogenomics Database

CD300LD is affected by aflatoxin B1 [PMID 27153756]; benzo[a]pyrene [PMID 27901495]; rotenone [PMID 29955902].